# 15-OxoETE
KEGG compound C04577
Also called: (5Z,8Z,11Z,13E)-15-Oxoicosa-5,8,11,13-tetraenoic acid; 15-Oxo-5,8,11-cis-13-trans-eicosatetraenoate; 15-Oxo-5,8,11-cis-13-trans-icosatetraenoate

[Properties]
  Formula: C20H30O3
  Exact mass: 318.2195
  Mol weight: 318.45

[Reactions]
  (15S)-15-Hydroxy-5,8,11-cis-13-trans-eicosatetraenoate + NAD+ <=> 15-OxoETE + NADH + H+ (R04517, EC 1.1.1.232)
  (15S)-15-Hydroxy-5,8,11-cis-13-trans-eicosatetraenoate + NADP+ <=> 15-OxoETE + NADPH + H+ (R04518, EC 1.1.1.232)

[Pathways]
  Arachidonic acid metabolism (map00590)
  Metabolic pathways (map01100)

[Classification]
  Lipids > FA  Fatty acyls > FA03 Eicosanoids > FA0306 Hydroxy/hydroperoxyeicosatetraenoic acids

[Cross-references]
  CAS: 81416-72-0
  PubChem: 7178
  ChEBI: 15559
  LIPIDMAPS: LMFA03060051
  J-GLOBAL: J716.153K
